EC 3.4.14.5: dipeptidyl-peptidase IV (BRENDA) (part 25 of 33)
Reaction: release of an N-terminal dipeptide, Xaa-Yaa-/-Zaa-, from a polypeptide, preferentially when Yaa is Pro, provided Zaa is neither Pro nor hydroxyproline
Inhibitors (-) in Rattus norvegicus: N-(3-chloro-4-fluorophenyl)-2-[4-(1-[2-[(4R)-4-cyano-1,3-thiazolidin-3-yl]-2-oxoethyl]hydrazinyl)piperidin-1-yl]acetamide [Gupta 2009b]; N-(4-chlorophenyl)-2-[4-(1-[2-[(4R)-4-cyano-1,3-thiazolidin-3-yl]-2-oxoethyl]hydrazinyl)piperidin-1-yl]acetamide [Gupta 2009b]; N-(4-cyanophenyl)-2-[4-(1-[2-[(4R)-4-cyano-1,3-thiazolidin-3-yl]-2-oxoethyl]hydrazinyl)piperidin-1-yl]acetamide [Gupta 2009b]; N-(5-bromo-1,3-thiazol-2-yl)-2-[4-(1-[2-[(4R)-4-cyano-1,3-thiazolidin-3-yl]-2-oxoethyl]hydrazinyl)piperidin-1-yl]acetamide [Gupta 2009b]; N-(5-chloropyridin-3-yl)-2-[4-(1-[2-[(4R)-4-cyano-1,3-thiazolidin-3-yl]-2-oxoethyl]-2-ethylhydrazinyl)piperidin-1-yl]acetamide [Gupta 2009b]; N-(5-chloropyridin-3-yl)-2-[4-(1-[2-[(4R)-4-cyano-1,3-thiazolidin-3-yl]-2-oxoethyl]-2-hydroperoxyhydrazinyl)piperidin-1-yl]acetamide [Gupta 2009b]; N-(5-chloropyridin-3-yl)-2-[4-(1-[2-[(4R)-4-cyano-1,3-thiazolidin-3-yl]-2-oxoethyl]hydrazinyl)piperidin-1-yl]acetamide (potent inhibitor of DPP IV) [Gupta 2009b]; N-(5-cyanopyridin-2-yl)-2-[4-(1-[2-[(4R)-4-cyano-1,3-thiazolidin-3-yl]-2-oxoethyl]hydrazinyl)piperidin-1-yl]acetamide [Gupta 2009b]; tert-butyl 2-(1-acetylpiperidin-4-yl)-2-[2-[(4R)-4-cyano-1,3-thiazolidin-3-yl]-2-oxoethyl]hydrazinecarboxylate [Gupta 2009b]; tert-butyl 2-[2-[(4R)-4-cyano-1,3-thiazolidin-3-yl]-2-oxoethyl]-2-[1-(2,2-dimethylpropanoyl)piperidin-4-yl]hydrazinecarboxylate [Gupta 2009b]; tert-butyl 2-[2-[(4R)-4-cyano-1,3-thiazolidin-3-yl]-2-oxoethyl]-2-[1-(2,3-dichlorobenzoyl)piperidin-4-yl]hydrazinecarboxylate [Gupta 2009b]; tert-butyl 2-[2-[(4R)-4-cyano-1,3-thiazolidin-3-yl]-2-oxoethyl]-2-[1-(dimethylcarbamoyl)piperidin-4-yl]hydrazinecarboxylate [Gupta 2009b]; tert-butyl 2-[2-[(4R)-4-cyano-1,3-thiazolidin-3-yl]-2-oxoethyl]-2-[1-(morpholin-4-ylacetyl)piperidin-4-yl]hydrazinecarboxylate [Gupta 2009b]; tert-butyl 2-[2-[(4R)-4-cyano-1,3-thiazolidin-3-yl]-2-oxoethyl]-2-[1-(morpholin-4-ylcarbonyl)piperidin-4-yl]hydrazinecarboxylate [Gupta 2009b]; tert-butyl 2-[2-[(4R)-4-cyano-1,3-thiazolidin-3-yl]-2-oxoethyl]-2-[1-(pyridin-3-ylacetyl)piperidin-4-yl]hydrazinecarboxylate [Gupta 2009b]; tert-butyl 2-[2-[(4R)-4-cyano-1,3-thiazolidin-3-yl]-2-oxoethyl]-2-[1-[(4-methylcyclohexyl)carbonyl]piperidin-4-yl]hydrazinecarboxylate [Gupta 2009b]; (1S,3S,5S)-2-[(2S)-2-amino-2-(3-hydroxytricyclo[3.3.1.13,7]dec-1-yl)acetyl]-2-azabicyclo[3.1.0]hexane-3-carbonitrile (66% plasma DPP-IV inhibition after 30 min at 3 mg/kg oral dose, 30% plasma DPP-IV inhibition after 8 h at 3 mg/kg oral dose) [Yeh 2010]
Inhibitors (-) in Rattus norvegicus: (2S)-1-([[2-methyl-4-oxo-4-(pyrrolidin-1-yl)butan-2-yl]amino]acetyl)pyrrolidine-2-carbonitrile [Yeh 2010]; (2S)-1-[([4-[(3R)-3-hydroxypyrrolidin-1-yl]-2-methyl-4-oxobutan-2-yl]amino)acetyl]pyrrolidine-2-carbonitrile [Yeh 2010]; (2S)-1-[N-[4-(1,3-dihydro-2H-isoindol-2-yl)-2-methyl-4-oxobutan-2-yl]glycyl]pyrrolidine-2-carbonitrile [Yeh 2010]; (2S)-1-[[(3-hydroxytricyclo[3.3.1.13,7]dec-1-yl)amino]acetyl]pyrrolidine-2-carbonitrile (84% plasma DPP-IV inhibition after 30 min at 3 mg/kg oral dose, 73% plasma DPP-IV inhibition after 8 h at 3 mg/kg oral dose) [Yeh 2010]; (2S,4S)-1-[2-(1,1-dimethyl-3-oxo-3-pyrrolidin-1-yl-propylamino)acetyl]-4-fluoro-pyrrolidine-2-carbonitrile (potent, selective, and orally bioavailable dipeptide-derived inhibitor of dipeptidyl peptidase IV, 82% plasma DPP-IV inhibition after 30 min at 3 mg/kg oral dose, 70% plasma DPP-IV inhibition after 8 h at 3 mg/kg oral dose) [Yeh 2010]; (2S,4S)-1-[N-[4-(3,6-dihydropyridin-1(2H)-yl)-2-methyl-4-oxobutan-2-yl]glycyl]-4-fluoropyrrolidine-2-carbonitrile (85% plasma DPP-IV inhibition after 30 min at 3 mg/kg oral dose, 70% plasma DPP-IV inhibition after 8 h at 3 mg/kg oral dose) [Yeh 2010]; (2S,4S)-1-[N-[4-(7-azabicyclo[2.2.1]hept-7-yl)-2-methyl-4-oxobutan-2-yl]glycyl]-4-fluoropyrrolidine-2-carbonitrile [Yeh 2010]; (2S,4S)-1-[N-[4-(azepan-1-yl)-2-methyl-4-oxobutan-2-yl]glycyl]-4-fluoropyrrolidine-2-carbonitrile [Yeh 2010]; (2S,4S)-4-fluoro-1-(N-[2-methyl-4-[(2R)-2-methylpyrrolidin-1-yl]-4-oxobutan-2-yl]glycyl)pyrrolidine-2-carbonitrile (75% plasma DPP-IV inhibition after 30 min at 3 mg/kg oral dose, 48% plasma DPP-IV inhibition after 8 h at 3 mg/kg oral dose) [Yeh 2010]; (2S,4S)-4-fluoro-1-(N-[2-methyl-4-[4-(methylsulfonyl)piperazin-1-yl]-4-oxobutan-2-yl]glycyl)pyrrolidine-2-carbonitrile (64% plasma DPP-IV inhibition after 30 min at 3 mg/kg oral dose, 7% plasma DPP-IV inhibition after 8 h at 3 mg/kg oral dose) [Yeh 2010]; (2S,4S)-4-fluoro-1-(N-[4-[(2S)-2-(hydroxymethyl)pyrrolidin-1-yl]-2-methyl-4-oxobutan-2-yl]glycyl)pyrrolidine-2-carbonitrile [Yeh 2010]; (2S,4S)-4-fluoro-1-([[2-methyl-4-oxo-4-(1,3-thiazolidin-3-yl)butan-2-yl]amino]acetyl)pyrrolidine-2-carbonitrile (77% plasma DPP-IV inhibition after 30 min at 3 mg/kg oral dose, 56% plasma DPP-IV inhibition after 8 h at 3 mg/kg oral dose) [Yeh 2010]; (2S,4S)-4-fluoro-1-[([4-[(3R)-3-fluoropyrrolidin-1-yl]-2-methyl-4-oxobutan-2-yl]amino)acetyl]pyrrolidine-2-carbonitrile [Yeh 2010]; (2S,4S)-4-fluoro-1-[([4-[(3R)-3-hydroxypyrrolidin-1-yl]-2-methyl-4-oxobutan-2-yl]amino)acetyl]pyrrolidine-2-carbonitrile (63% plasma DPP-IV inhibition after 30 min at 3 mg/kg oral dose, 15% plasma DPP-IV inhibition after 8 h at 3 mg/kg oral dose) [Yeh 2010]
Inhibitors (-) in Rattus norvegicus: (2S,4S)-4-fluoro-1-[([4-[(3S)-3-hydroxypyrrolidin-1-yl]-2-methyl-4-oxobutan-2-yl]amino)acetyl]pyrrolidine-2-carbonitrile [Yeh 2010]; (2S,4S)-4-fluoro-1-[N-[2-methyl-4-(4-methylpiperazin-1-yl)-4-oxobutan-2-yl]glycyl]pyrrolidine-2-carbonitrile [Yeh 2010]; (2S,4S)-4-fluoro-1-[N-[2-methyl-4-(morpholin-4-yl)-4-oxobutan-2-yl]glycyl]pyrrolidine-2-carbonitrile (89% plasma DPP-IV inhibition after 30 min at 3 mg/kg oral dose, 59% plasma DPP-IV inhibition after 8 h at 3 mg/kg oral dose) [Yeh 2010]; (2S,4S)-4-fluoro-1-[N-[2-methyl-4-oxo-4-(4-oxopiperidin-1-yl)butan-2-yl]glycyl]pyrrolidine-2-carbonitrile [Yeh 2010]; (2S,4S)-4-fluoro-1-[N-[2-methyl-4-oxo-4-(piperidin-1-yl)butan-2-yl]glycyl]pyrrolidine-2-carbonitrile (86% plasma DPP-IV inhibition after 30 min at 3 mg/kg oral dose, 74% plasma DPP-IV inhibition after 8 h at 3 mg/kg oral dose) [Yeh 2010]; (3R)-3-amino-1-[3-(trifluoromethyl)-5,6-dihydro[1,2,4]triazolo[4,3-a]pyrazin-7(8H)-yl]-4-(2,4,5-trifluorophenyl)butan-1-one (30% plasma DPP-IV inhibition after 30 min at 3 mg/kg oral dose, 20% plasma DPP-IV inhibition after 8 h at 3 mg/kg oral dose) [Yeh 2010]; 3-([2-[(2S)-2-cyanopyrrolidin-1-yl]-2-oxoethyl]amino)-N-(3,4-dimethoxyphenyl)-3-methylbutanamide [Yeh 2010]; 3-([2-[(2S,4S)-2-cyano-4-fluoropyrrolidin-1-yl]-2-oxoethyl]amino)-3-methyl-N-(pyridin-2-yl)butanamide (87% plasma DPP-IV inhibition after 30 min at 3 mg/kg oral dose, 31% plasma DPP-IV inhibition after 8 h at 3 mg/kg oral dose) [Yeh 2010]; 3-([2-[(2S,4S)-2-cyano-4-fluoropyrrolidin-1-yl]-2-oxoethyl]amino)-N-(3,4-dimethoxyphenyl)-3-methylbutanamide (86% plasma DPP-IV inhibition after 30 min at 3 mg/kg oral dose, 18% plasma DPP-IV inhibition after 8 h at 3 mg/kg oral dose; 88% plasma DPP-IV inhibition after 30 min at 3 mg/kg oral dose, 41% plasma DPP-IV inhibition after 8 h at 3 mg/kg oral dose) [Yeh 2010]; 3-([2-[(2S,4S)-2-cyano-4-fluoropyrrolidin-1-yl]-2-oxoethyl]amino)-N-cyclopentyl-3-methylbutanamide (81% plasma DPP-IV inhibition after 30 min at 3 mg/kg oral dose, 60% plasma DPP-IV inhibition after 8 h at 3 mg/kg oral dose) [Yeh 2010]; ethyl 4-[3-([2-[(2S,4S)-2-cyano-4-fluoropyrrolidin-1-yl]-2-oxoethyl]amino)-3-methylbutanoyl]piperazine-1-carboxylate [Yeh 2010]; N-[(1S,2R)-2-(3-chlorophenyl)cyclopropyl]-3-([2-[(2S,4S)-2-cyano-4-fluoropyrrolidin-1-yl]-2-oxoethyl]amino)-3-methylbutanamide (66% plasma DPP-IV inhibition after 30 min at 3 mg/kg oral dose, 30% plasma DPP-IV inhibition after 8 h at 3 mg/kg oral dose) [Yeh 2010]; methionyl-2(S)-cyanopyrrolidine (irreversible noncompetitive inhibitor of DP-IV) [Krupina 2009]
Inhibitors (-) in Rattus norvegicus: (2S,3S,11bS)-3-(1,1-dioxido-1,2-thiazinan-2-yl)-9,10-dimethoxy-1,3,4,6,7,11b-hexahydro-2H-pyrido[2,1-a]isoquinolin-2-amine [Luft 2010]; (3S)-N-[(2S,3S,11bS)-2-amino-9,10-dimethoxy-1,3,4,6,7,11b-hexahydro-2H-pyrido[2,1-a]isoquinolin-3-yl]-4-fluoro-3-methylbutanamide [Luft 2010]; 1-[(2S,3S,11bS)-2-amino-9,10-dimethoxy-1,3,4,6,7,11b-hexahydro-2H-pyrido[2,1-a]isoquinolin-3-yl]-4-methylpiperidin-2-one [Luft 2010]; 1-[(2S,3S,11bS)-2-amino-9,10-dimethoxy-1,3,4,6,7,11b-hexahydro-2H-pyrido[2,1-a]isoquinolin-3-yl]-5-methylpiperidin-2-one [Luft 2010]; 1-[(2S,3S,11bS)-2-amino-9,10-dimethoxy-1,3,4,6,7,11b-hexahydro-2H-pyrido[2,1-a]isoquinolin-3-yl]azepan-2-one [Luft 2010]; 1-[(2S,3S,11bS)-2-amino-9,10-dimethoxy-1,3,4,6,7,11b-hexahydro-2H-pyrido[2,1-a]isoquinolin-3-yl]piperidin-2-one [Luft 2010]; 3-[(2S,3S,11bS)-2-amino-9,10-dimethoxy-1,3,4,6,7,11b-hexahydro-2H-pyrido[2,1-a]isoquinolin-3-yl]-1,3-oxazinan-2-one [Luft 2010]; carmegliptin (potent and long-acting dipeptidyl peptidase IV inhibitor) [Luft 2010]; ethyl [(2S,3S,11bS)-2-amino-9,10-dimethoxy-1,3,4,6,7,11b-hexahydro-2H-pyrido[2,1-a]isoquinolin-3-yl]carbamate [Luft 2010]; N-[(2S,3S,11bS)-2-amino-9,10-dimethoxy-1,3,4,6,7,11b-hexahydro-2H-pyrido[2,1-a]isoquinolin-3-yl]-2-methylbutanamide [Luft 2010]; N-[(2S,3S,11bS)-2-amino-9,10-dimethoxy-1,3,4,6,7,11b-hexahydro-2H-pyrido[2,1-a]isoquinolin-3-yl]-3-methylbutanamide [Luft 2010]; N-[(2S,3S,11bS)-2-amino-9,10-dimethoxy-1,3,4,6,7,11b-hexahydro-2H-pyrido[2,1-a]isoquinolin-3-yl]-3-methylpentanamide [Luft 2010]; N-[(2S,3S,11bS)-2-amino-9,10-dimethoxy-1,3,4,6,7,11b-hexahydro-2H-pyrido[2,1-a]isoquinolin-3-yl]butanamide [Luft 2010]; N-[(2S,3S,11bS)-2-amino-9,10-dimethoxy-1,3,4,6,7,11b-hexahydro-2H-pyrido[2,1-a]isoquinolin-3-yl]pentanamide [Luft 2010]; N-[(2S,3S,11bS)-2-amino-9,10-dimethoxy-1,3,4,6,7,11b-hexahydro-2H-pyrido[2,1-a]isoquinolin-3-yl]propane-1-sulfonamide [Luft 2010]; L-Ile-L-Pro-L-Ile (the dipeptidyl peptidase IV inhibitor switches the enzyme from hydrolase to synthase functional mode to generate endomorphin 2) [Kiraly 2009]; Diprotin A (dipeptidyl peptidase IV in soluble and membrane-bound fractions from the hypothalamus and hippocampus areas is distinguished kinetically as insensitive and sensitive to diprotin A, respectively) [Alponti 2011]; (5-methyl-2-oxo-1,3-dioxol-4-yl)methyl 2-[(3R)-3-aminopiperidin-1-yl]-3-(2-chlorobenzyl)-5-methyl-4-oxo-4,5-dihydro-3H-imidazo[4,5-c]quinoline-8-carboxylate (compound shows significantly high oral absorption and potent dipeptidyl peptidase IV inhibition in vivo and decreased Zucker fatty rats glucose levels in the oral glucose tolerance test) [Ikuma 2015]
Inhibitors (-) in Rattus norvegicus: 3H-imidazo[4,5-c]quinolin-4(5H)-one (inhibitor with potent dipeptidyl peptidase IV inhibitory activity that shows poor oral absorption can be improved by esterification of the carboxylic acid moiety) [Ikuma 2015]; bacitracin (competitive) [Gomez 2013]; bestatin (competitive) [Gomez 2013]; Ca2+ (mixed type inhibition, Ca2+ ions preferentially bind to the betA-propeller domain) [Gomez 2013]; L-threo-Ile-thiazolidide [Gomez 2013]; TLCK (irreversble) [Gomez 2013]; Zn2+ (mixed type inhibition) [Gomez 2013]
Ki in Rattus norvegicus: inhibition kinetics [Cohen 2004]; 0.029 mM for VV-hemorphin-7 peptide (pH 8.0, 37°C, microsomes) [Cohen 2004]; 0.033 mM for hemorphin-7 peptide (pH 8.0, 37°C, microsomes) [Cohen 2004]; 0.000001 mM for (2S)-1-[(2S)-2-amino-2-cyclopentylacetyl]pyrrolidine-2-carbonitrile [Longenecker 2006]; 0.000003 mM for 2-([8-(3-aminopiperidin-1-yl)-1,3-dimethyl-2,6-dioxo-1,2,3,6-tetrahydro-7H-purin-7-yl]methyl)benzonitrile [Longenecker 2006]; 0.000012 mM for (1R,3S)-2-[(2S)-2-amino-2-cyclopentylacetyl]-3-ethynylcyclopentanecarbonitrile [Longenecker 2006]; 0.000056 mM for (2S,5R)-1-[(2S)-2-amino-2-cyclopentylacetyl]-5-prop-1-yn-1-ylpyrrolidine-2-carbonitrile [Longenecker 2006]; 0.000001 mM for (2-(4-((2-(2S,5R)-2-cyano-5-ethynyl-1-pyrrolidinyl)-2-oxoethyl)amino)-4-methyl-1-piperidinyl)-4-pyridinecarboxylic acid [Madar 2006]; 0.000064 mM for L-threo-Ile-thiazolidide (pH 8.0, 37°C) [Gomez 2013]; 0.16 mM for bacitracin (pH 8.0, 37°C) [Gomez 2013]; 0.23 mM for bestatin (pH 8.0, 37°C) [Gomez 2013]
IC50 in Rattus norvegicus: 0.000011 mM for (3S)-3-amino-1-diaminophosphinyl-2-pyrrolidinone (IC50: 11 nM) [Abe 2005]; 0.000021 mM for sulphostin (IC50: 21 nM) [Abe 2005]; 0.000046 mM for (3R)-3-amino-1-diaminophosphinyl-2-piperidinone (IC50: 46 nM) [Abe 2005]; 0.000094 mM for (3S)-3-amino-1-diaminophosphinyl-2-piperidinone (IC50: 94 nM) [Abe 2005]; 0.00013 mM for (3S)-3-amino-1-diaminophosphinyl-2-perhydroazepinone (IC50: 130 nM) [Abe 2005]; 0.00078 mM for 6-{2-[2-(5-cyano-4,5-dihydropyrazol-1-yl)-2-oxoethylamino]ethylamino}nicotinonitrile (i.e. KR-62436, IC50: 0.00078 mM, selective competitive inhibitor, good lead compound for further development as a new anti-diabetic agent, almost completely inhibits DPP-IV mediated degradation of glucagon-like peptide-1) [Kim 2005]; 0.000005 mM for 4-([butyl[(3S,5S)-5-(1,3-thiazolidin-3-ylcarbonyl)pyrrolidin-3-yl]amino]methyl)benzonitrile [Sakashita 2007]; 0.0000061 mM for 5-methoxy-2-[(3S,5S)-5-(1,3-thiazolidin-3-ylcarbonyl)pyrrolidin-3-yl]isoindoline [Sakashita 2007]; 0.0000093 mM for 4,4'-([[(3S,5S)-5-(1,3-thiazolidin-3-ylcarbonyl)pyrrolidin-3-yl]imino]dimethanediyl)dibenzonitrile [Sakashita 2007]; 0.0000101 mM for 5-fluoro-2-[(3S,5S)-5-(1,3-thiazolidin-3-ylcarbonyl)pyrrolidin-3-yl]isoindoline [Sakashita 2007]; 0.0000103 mM for 5-nitro-2-[(3S,5S)-5-(1,3-thiazolidin-3-ylcarbonyl)pyrrolidin-3-yl]isoindoline [Sakashita 2007]; 0.0000107 mM for 5-bromo-2-[(3S,5S)-5-(1,3-thiazolidin-3-ylcarbonyl)pyrrolidin-3-yl]isoindoline [Sakashita 2007]; 0.0000125 mM for 4-([(1-methylethyl)[(3S,5S)-5-(1,3-thiazolidin-3-ylcarbonyl)pyrrolidin-3-yl]amino]methyl)benzonitrile [Sakashita 2007]; 0.0000134 mM for 5-chloro-2-[(3S,5S)-5-(1,3-thiazolidin-3-ylcarbonyl)pyrrolidin-3-yl]isoindoline [Sakashita 2007]; 0.0000136 mM for 4-([methyl[(3S,5S)-5-(1,3-thiazolidin-3-ylcarbonyl)pyrrolidin-3-yl]amino]methyl)benzonitrile [Sakashita 2007]; 0.0000153 mM for ethyl N-(4-cyanobenzyl)-N-[(3S,5S)-5-(1,3-thiazolidin-3-ylcarbonyl)pyrrolidin-3-yl]glycinate [Sakashita 2007]; 0.0000163 mM for [(4-cyanobenzyl)[(3S,5S)-5-(1,3-thiazolidin-3-ylcarbonyl)pyrrolidin-3-yl]amino]acetic acid [Sakashita 2007]; 0.0000165 mM for 2-[(4-cyanobenzyl)[(3S,5S)-5-(1,3-thiazolidin-3-ylcarbonyl)pyrrolidin-3-yl]amino]acetamide [Sakashita 2007]; 0.0000195 mM for 2-[(3S,5S)-5-(1,3-thiazolidin-3-ylcarbonyl)pyrrolidin-3-yl]isoindoline [Sakashita 2007]; 0.000021 mM for (3S,5S)-N-(4-nitrophenyl)-5-(1,3-thiazolidin-3-ylcarbonyl)pyrrolidin-3-amine [Sakashita 2007]; 0.000023 mM for N-(4-cyanobenzyl)-N-[(3S,5S)-5-(1,3-thiazolidin-3-ylcarbonyl)pyrrolidin-3-yl]-b-alanine [Sakashita 2007]
IC50 in Rattus norvegicus: 0.0000336 mM for 4-[[(3S,5S)-5-(1,3-thiazolidin-3-ylcarbonyl)pyrrolidin-3-yl]amino]benzonitrile [Sakashita 2007]; 0.0000341 mM for 4-cyano-N-[(3S,5S)-5-(1,3-thiazolidin-3-ylcarbonyl)pyrrolidin-3-yl]benzamide [Sakashita 2007]; 0.0000343 mM for 4-([[(3S,5S)-5-(1,3-thiazolidin-3-ylcarbonyl)pyrrolidin-3-yl]amino]methyl)benzonitrile [Sakashita 2007]; 0.000039 mM for 2-[(3S,5S)-5-(1,3-thiazolidin-3-ylcarbonyl)pyrrolidin-3-yl]isoindoline [Sakashita 2007]; 0.0000549 mM for (3S,5S)-N-(4-methoxyphenyl)-5-(1,3-thiazolidin-3-ylcarbonyl)pyrrolidin-3-amine [Sakashita 2007]; 0.0000551 mM for (3S,5S)-N-(4-chlorophenyl)-5-(1,3-thiazolidin-3-ylcarbonyl)pyrrolidin-3-amine [Sakashita 2007]; 0.0000762 mM for 1-(4-cyanophenyl)-3-[(3S,5S)-5-(1,3-thiazolidin-3-ylcarbonyl)pyrrolidin-3-yl]urea [Sakashita 2007]; 0.0000998 mM for 1-[(3S,5S)-5-(1,3-thiazolidin-3-ylcarbonyl)pyrrolidin-3-yl]-1,2,3,4-tetrahydroquinoline [Sakashita 2007]; 0.000151 mM for 1-phenyl-3-[(3S,5S)-5-(1,3-thiazolidin-3-ylcarbonyl)pyrrolidin-3-yl]urea [Sakashita 2007]; 0.000168 mM for 4-cyano-N-(4-cyanobenzyl)-N-[(3S,5S)-5-(1,3-thiazolidin-3-ylcarbonyl)pyrrolidin-3-yl]benzamide [Sakashita 2007]; 0.000171 mM for (3S,5S)-N-benzyl-5-(1,3-thiazolidin-3-ylcarbonyl)pyrrolidin-3-amine [Sakashita 2007]; 0.00019 mM for (3S,5S)-N-phenyl-5-(1,3-thiazolidin-3-ylcarbonyl)pyrrolidin-3-amine [Sakashita 2007]; 0.000236 mM for N-[(3S,5S)-5-(1,3-thiazolidin-3-ylcarbonyl)pyrrolidin-3-yl]benzamide [Sakashita 2007]; 0.000002 mM for 1-[1-(2-cyanobenzyl)-5-methyl-4,6-dioxo-1,4,5,6-tetrahydropyrrolo[3,4-d]imidazol-2-yl]piperidin-3-aminium (in absence of plasma) [Kurukulasuriya 2006]; 0.000003 mM for 1-[7-(2-cyanobenzyl)-1,3-dimethyl-2,6-dioxo-2,3,4,5,6,7-hexahydro-1H-purin-8-yl]piperidin-3-aminium (in absence of plasma) [Kurukulasuriya 2006]; 0.000007 mM for 1-[7-(2-cyanobenzyl)-1,3-dimethyl-2,6-dioxo-2,3,4,5,6,7-hexahydro-1H-purin-8-yl]piperidin-3-aminium (in presence of 18% plasma) [Kurukulasuriya 2006]; 0.000017 mM for 1-[1-(2-cyanobenzyl)-4,5-bis(methylcarbamoyl)-1H-imidazol-2-yl]piperidin-3-aminium (in absence of plasma) [Kurukulasuriya 2006]; 0.000024 mM for 1-[1-(2-cyanobenzyl)-4,5-bis(methylcarbamoyl)-1H-imidazol-2-yl]piperidin-3-aminium (in presence of 18% plasma) [Kurukulasuriya 2006]; 0.0006 mM for 1-[1-(2-cyanobenzyl)-5-methyl-4,6-dioxo-1,4,5,6-tetrahydropyrrolo[3,4-d]imidazol-2-yl]piperidin-3-aminium (in presence of 18% plasma) [Kurukulasuriya 2006]; 0.0000011 mM for 1-(5-nitropyridin-2-yl)-4-[(3S,5S)-5-(1,3-thiazolidin-3-ylcarbonyl)pyrrolidin-3-yl]piperazine [Yoshida 2007]
IC50 in Rattus norvegicus: 0.0000012 mM for 2-[4-[(3S,5S)-5-(1,3-thiazolidin-3-ylcarbonyl)pyrrolidin-3-yl]piperazin-1-yl]nicotinonitrile [Yoshida 2007]; 0.0000014 mM for 1-(4-ethynylpyridin-2-yl)-4-[(3S,5S)-5-(1,3-thiazolidin-3-ylcarbonyl)pyrrolidin-3-yl]piperazine [Yoshida 2007]; 0.0000018 mM for 1-[(3S,5S)-5-(1,3-thiazolidin-3-ylcarbonyl)pyrrolidin-3-yl]-4-[5-(trifluoromethyl)pyridin-2-yl]piperazine [Yoshida 2007]; 0.0000018 mM for 4-[4-[(3S,5S)-5-(1,3-thiazolidin-3-ylcarbonyl)pyrrolidin-3-yl]piperazin-1-yl]benzene-1,2-dicarbonitrile [Yoshida 2007]; 0.0000019 mM for 6-[4-[(3S,5S)-5-(1,3-thiazolidin-3-ylcarbonyl)pyrrolidin-3-yl]piperazin-1-yl]nicotinonitrile [Yoshida 2007]; 0.0000022 mM for (4-[4-[(3S,5S)-5-(1,3-thiazolidin-3-ylcarbonyl)pyrrolidin-3-yl]piperazin-1-yl]phenyl)ethynamine [Yoshida 2007]; 0.0000029 mM for 1-(4-nitrophenyl)-4-[(3S,5S)-5-(1,3-thiazolidin-3-ylcarbonyl)pyrrolidin-3-yl]-1,4-diazepane [Yoshida 2007]; 0.0000031 mM for 1-(5-chloropyridin-2-yl)-4-[(3S,5S)-5-(1,3-thiazolidin-3-ylcarbonyl)pyrrolidin-3-yl]piperazine [Yoshida 2007]; 0.0000033 mM for 4-(4-nitrophenyl)-1-[(3S,5S)-5-(1,3-thiazolidin-3-ylcarbonyl)pyrrolidin-3-yl]piperidine [Yoshida 2007]; 0.0000035 mM for 1-pyridin-2-yl-4-[(3S,5S)-5-(1,3-thiazolidin-3-ylcarbonyl)pyrrolidin-3-yl]piperazine [Yoshida 2007]; 0.0000039 mM for 1-pyridin-4-yl-4-[(3S,5S)-5-(1,3-thiazolidin-3-ylcarbonyl)pyrrolidin-3-yl]piperazine [Yoshida 2007]; 0.0000047 mM for 1-[(3S,5S)-5-(1,3-thiazolidin-3-ylcarbonyl)pyrrolidin-3-yl]-4-[4-(trifluoromethyl)phenyl]piperazine [Yoshida 2007]; 0.0000072 mM for 1-(2-chlorophenyl)-4-[(3S,5S)-5-(1,3-thiazolidin-3-ylcarbonyl)pyrrolidin-3-yl]piperazine [Yoshida 2007]; 0.0000072 mM for 1-(3,4-dichlorophenyl)-4-[(3S,5S)-5-(1,3-thiazolidin-3-ylcarbonyl)pyrrolidin-3-yl]piperazine [Yoshida 2007]; 0.000009 mM for 1-(4-nitrophenyl)-4-[(3S,5S)-5-(1,3-thiazolidin-3-ylcarbonyl)pyrrolidin-3-yl]piperazine [Yoshida 2007]; 0.0000096 mM for 4-phenyl-1-[(3S,5S)-5-(1,3-thiazolidin-3-ylcarbonyl)pyrrolidin-3-yl]piperidine [Yoshida 2007]; 0.0000103 mM for 1-(3-chlorophenyl)-4-[(3S,5S)-5-(1,3-thiazolidin-3-ylcarbonyl)pyrrolidin-3-yl]piperazine [Yoshida 2007]; 0.0000109 mM for 1-(4-bromophenyl)-4-[(3S,5S)-5-(1,3-thiazolidin-3-ylcarbonyl)pyrrolidin-3-yl]piperazine [Yoshida 2007]; 0.0000169 mM for 1-(4-fluorophenyl)-4-[(3S,5S)-5-(1,3-thiazolidin-3-ylcarbonyl)pyrrolidin-3-yl]piperazine [Yoshida 2007]; 0.0000175 mM for 1-(4-chlorophenyl)-4-[(3S,5S)-5-(1,3-thiazolidin-3-ylcarbonyl)pyrrolidin-3-yl]piperazine [Yoshida 2007]
IC50 in Rattus norvegicus: 0.0000176 mM for 1-(4-methoxyphenyl)-4-[(3S,5S)-5-(1,3-thiazolidin-3-ylcarbonyl)pyrrolidin-3-yl]piperazine [Yoshida 2007]; 0.0000176 mM for 1-phenyl-4-[(3S,5S)-5-(1,3-thiazolidin-3-ylcarbonyl)pyrrolidin-3-yl]piperazine [Yoshida 2007]; 0.0000189 mM for 4-[(3S,5S)-5-(1,3-thiazolidin-3-ylcarbonyl)pyrrolidin-3-yl]morpholine [Yoshida 2007]; 0.0000314 mM for 1-(diphenylmethyl)-4-[(3S,5S)-5-(1,3-thiazolidin-3-ylcarbonyl)pyrrolidin-3-yl]piperazine [Yoshida 2007]; 0.0000383 mM for 1-benzyl-4-[(3S,5S)-5-(1,3-thiazolidin-3-ylcarbonyl)pyrrolidin-3-yl]piperazine [Yoshida 2007]; 0.0000744 mM for 1-[(3S,5S)-5-(1,3-thiazolidin-3-ylcarbonyl)pyrrolidin-3-yl]piperidine [Yoshida 2007]; 0.0000811 mM for 1-methyl-4-[(3S,5S)-5-(1,3-thiazolidin-3-ylcarbonyl)pyrrolidin-3-yl]piperazine [Yoshida 2007]; 0.000121 mM for (3'S,5'S)-5'-(1,3-thiazolidin-3-ylcarbonyl)-1,3'-bipyrrolidine [Yoshida 2007]; 0.000607 mM for 3-[(2S)-pyrrolidin-2-ylcarbonyl]-1,3-thiazolidine [Yoshida 2007]; 0.000018 mM for sitagliptin [Kim 2007]; 0.000021 mM for (2R)-1-(5-chloro-2-fluorophenyl)-4-oxo-4-[3-(trifluoromethyl)-5,6-dihydro[1,2,4]triazolo[4,3-a]pyrazin-7(8H)-yl]butan-2-amine [Kim 2007]; 0.000023 mM for (2R)-1-(2,4-dichlorophenyl)-4-oxo-4-[3-(trifluoromethyl)-5,6-dihydro[1,2,4]triazolo[4,3-a]pyrazin-7(8H)-yl]butan-2-amine [Kim 2007]; 0.000027 mM for (2R)-1-(2,5-difluorophenyl)-4-oxo-4-[3-(trifluoromethyl)-5,6-dihydro[1,2,4]triazolo[4,3-a]pyrazin-7(8H)-yl]butan-2-amine [Kim 2007]; 0.000029 mM for (2R)-4-[3-(difluoromethyl)-5,6-dihydro[1,2,4]triazolo[4,3-a]pyrazin-7(8H)-yl]-4-oxo-1-(2,4,5-trifluorophenyl)butan-2-amine [Kim 2007]; 0.00003 mM for (2R)-1-(2,5-difluorophenyl)-4-[3-(2,5-difluorophenyl)-5,6-dihydro[1,2,4]triazolo[4,3-a]pyrazin-7(8H)-yl]-4-oxobutan-2-amine [Kim 2007]; 0.00003 mM for (2R)-4-(3-cyclopropyl-5,6-dihydro[1,2,4]triazolo[4,3-a]pyrazin-7(8H)-yl)-4-oxo-1-(2,4,5-trifluorophenyl)butan-2-amine [Kim 2007]; 0.000037 mM for (2R)-4-(3-ethyl-5,6-dihydro[1,2,4]triazolo[4,3-a]pyrazin-7(8H)-yl)-4-oxo-1-(2,4,5-trifluorophenyl)butan-2-amine [Kim 2007]; 0.000059 mM for (2R)-1-(3-chlorophenyl)-4-oxo-4-[3-(trifluoromethyl)-5,6-dihydro[1,2,4]triazolo[4,3-a]pyrazin-7(8H)-yl]butan-2-amine [Kim 2007]; 0.00006 mM for (2R)-1-(2,5-difluorophenyl)-4-[3-(4-fluorophenyl)-5,6-dihydro[1,2,4]triazolo[4,3-a]pyrazin-7(8H)-yl]-4-oxobutan-2-amine [Kim 2007]; 0.000065 mM for (2R)-1-(2,5-difluorophenyl)-4-oxo-4-(3-pyridin-4-yl-5,6-dihydro[1,2,4]triazolo[4,3-a]pyrazin-7(8H)-yl)butan-2-amine [Kim 2007]
IC50 in Rattus norvegicus: 0.000069 mM for [7-[(3R)-3-amino-4-(2,5-difluorophenyl)butanoyl]-5,6,7,8-tetrahydro[1,2,4]triazolo[4,3-a]pyrazin-3-yl]methanol [Kim 2007]; 0.000076 mM for (2R)-1-(4-chloro-2,5-difluorophenyl)-4-oxo-4-[3-(trifluoromethyl)-5,6-dihydro[1,2,4]triazolo[4,3-a]pyrazin-7(8H)-yl]butan-2-amine [Kim 2007]; 0.000082 mM for (2R)-1-(2,4-difluorophenyl)-4-oxo-4-[3-(trifluoromethyl)-5,6-dihydro[1,2,4]triazolo[4,3-a]pyrazin-7(8H)-yl]butan-2-amine [Kim 2007]; 0.000084 mM for (2R)-1-(2-chloro-4,5-difluorophenyl)-4-oxo-4-[3-(trifluoromethyl)-5,6-dihydro[1,2,4]triazolo[4,3-a]pyrazin-7(8H)-yl]butan-2-amine [Kim 2007]; 0.000087 mM for (2R)-4-oxo-4-[3-(trifluoromethyl)-5,6-dihydro[1,2,4]triazolo[4,3-a]pyrazin-7(8H)-yl]-1-(2,4,6-trifluorophenyl)butan-2-amine [Kim 2007]; 0.000098 mM for (2R)-1-(2-fluorophenyl)-4-oxo-4-[3-(trifluoromethyl)-5,6-dihydro[1,2,4]triazolo[4,3-a]pyrazin-7(8H)-yl]butan-2-amine [Kim 2007]; 0.000128 mM for (2R)-1-(3,4-difluorophenyl)-4-oxo-4-[3-(trifluoromethyl)-5,6-dihydro[1,2,4]triazolo[4,3-a]pyrazin-7(8H)-yl]butan-2-amine [Kim 2007]; 0.000135 mM for (2R)-1-(3-fluorophenyl)-4-oxo-4-[3-(trifluoromethyl)-5,6-dihydro[1,2,4]triazolo[4,3-a]pyrazin-7(8H)-yl]butan-2-amine [Kim 2007]; 0.000145 mM for (2R)-1-(2-chlorophenyl)-4-oxo-4-[3-(trifluoromethyl)-5,6-dihydro[1,2,4]triazolo[4,3-a]pyrazin-7(8H)-yl]butan-2-amine [Kim 2007]; 0.000151 mM for (2R)-4-oxo-4-[3-(trifluoromethyl)-5,6-dihydro[1,2,4]triazolo[4,3-a]pyrazin-7(8H)-yl]-1-(2,3,6-trifluorophenyl)butan-2-amine [Kim 2007]; 0.00018 mM for (2R)-1-(2,5-dichlorophenyl)-4-oxo-4-[3-(trifluoromethyl)-5,6-dihydro[1,2,4]triazolo[4,3-a]pyrazin-7(8H)-yl]butan-2-amine [Kim 2007]; 0.00019 mM for ethyl 7-[(3R)-3-amino-4-(2,5-difluorophenyl)butanoyl]-5,6,7,8-tetrahydro[1,2,4]triazolo[4,3-a]pyrazine-3-carboxylate [Kim 2007]; 0.000219 mM for ethyl 7-[(3R)-3-amino-4-(2,4,5-trifluorophenyl)butanoyl]-5,6,7,8-tetrahydro[1,2,4]triazolo[4,3-a]pyrazine-3-carboxylate [Kim 2007]; 0.000234 mM for 7-[(3R)-3-amino-4-(2,4,5-trifluorophenyl)butanoyl]-N-tert-butyl-5,6,7,8-tetrahydro[1,2,4]triazolo[4,3-a]pyrazine-3-carboxamide [Kim 2007]; 0.000264 mM for (2R)-1-(4-chlorophenyl)-4-oxo-4-[3-(trifluoromethyl)-5,6-dihydro[1,2,4]triazolo[4,3-a]pyrazin-7(8H)-yl]butan-2-amine [Kim 2007]; 0.000272 mM for (2R)-1-(4-fluorophenyl)-4-oxo-4-[3-(trifluoromethyl)-5,6-dihydro[1,2,4]triazolo[4,3-a]pyrazin-7(8H)-yl]butan-2-amine [Kim 2007]; 0.000366 mM for (2R)-4-oxo-4-[3-(trifluoromethyl)-5,6-dihydro[1,2,4]triazolo[4,3-a]pyrazin-7(8H)-yl]-1-[3-(trifluoromethyl)phenyl]butan-2-amine [Kim 2007]
IC50 in Rattus norvegicus: 0.000511 mM for (2R)-4-oxo-4-[3-(trifluoromethyl)-5,6-dihydro[1,2,4]triazolo[4,3-a]pyrazin-7(8H)-yl]-1-[4-(trifluoromethyl)phenyl]butan-2-amine [Kim 2007]; 0.000805 mM for (2R)-4-oxo-4-[3-(trifluoromethyl)-5,6-dihydro[1,2,4]triazolo[4,3-a]pyrazin-7(8H)-yl]-1-(2,3,5-trifluorophenyl)butan-2-amine [Kim 2007]; 0.001018 mM for (2R)-4-oxo-1-(pentafluorophenyl)-4-[3-(trifluoromethyl)-5,6-dihydro[1,2,4]triazolo[4,3-a]pyrazin-7(8H)-yl]butan-2-amine [Kim 2007]; 0.00158 mM for (2R)-1-(3,4-dichlorophenyl)-4-oxo-4-[3-(trifluoromethyl)-5,6-dihydro[1,2,4]triazolo[4,3-a]pyrazin-7(8H)-yl]butan-2-amine [Kim 2007]; 0.00486 mM for (2R)-4-oxo-4-[3-(trifluoromethyl)-5,6-dihydro[1,2,4]triazolo[4,3-a]pyrazin-7(8H)-yl]-1-[2-(trifluoromethyl)phenyl]butan-2-amine [Kim 2007]; 0.0000058 mM for (2R)-4-[(4R)-4-(4-fluorobenzyl)-1-methyl-2-(trifluoromethyl)-1,4,6,7-tetrahydro-5H-imidazo[4,5-c]pyridin-5-yl]-4-oxo-1-(2,4,5-trifluorophenyl)butan-2-amine [Chen 2007]; 0.0000084 mM for (2R)-4-[(4R)-4-benzyl-1-methyl-2-(trifluoromethyl)-1,4,6,7-tetrahydro-5H-imidazo[4,5-c]pyridin-5-yl]-4-oxo-1-(2,4,5-trifluorophenyl)butan-2-amine [Chen 2007]; 0.000045 mM for (2R)-4-[1,4-dimethyl-2-(trifluoromethyl)-1,4,6,7-tetrahydro-5H-imidazo[4,5-c]pyridin-5-yl]-4-oxo-1-(2,4,5-trifluorophenyl)butan-2-amine [Chen 2007]; 0.00005 mM for (2R)-4-[(4R)-1-methyl-4-(trifluoromethyl)-1,4,6,7-tetrahydro-5H-imidazo[4,5-c]pyridin-5-yl]-4-oxo-1-(2,4,5-trifluorophenyl)butan-2-amine [Chen 2007]; 0.00006 mM for (2R)-4-[(4R)-4-ethyl-1-methyl-2-(trifluoromethyl)-1,4,6,7-tetrahydro-5H-imidazo[4,5-c]pyridin-5-yl]-4-oxo-1-(2,4,5-trifluorophenyl)butan-2-amine [Chen 2007]; 0.000065 mM for (2R)-1-(2,5-difluorophenyl)-4-[(4R)-1,4-dimethyl-2-(trifluoromethyl)-1,4,6,7-tetrahydro-5H-imidazo[4,5-c]pyridin-5-yl]-4-oxobutan-2-amine [Chen 2007]; 0.00011 mM for (2R)-4-[(4R)-4-cyclopropyl-1-methyl-2-(trifluoromethyl)-1,4,6,7-tetrahydro-5H-imidazo[4,5-c]pyridin-5-yl]-4-oxo-1-(2,4,5-trifluorophenyl)butan-2-amine [Chen 2007]; 0.00013 mM for (2R)-1-(2,5-difluorophenyl)-4-oxo-4-(2-phenyl-1,4,6,7-tetrahydro-5H-imidazo[4,5-c]pyridin-5-yl)butan-2-amine [Chen 2007]; 0.00013 mM for (2R)-1-(2,5-difluorophenyl)-4-[3-methyl-2-(trifluoromethyl)-3,4,6,7-tetrahydro-5H-imidazo[4,5-c]pyridin-5-yl]-4-oxobutan-2-amine [Chen 2007]; 0.00014 mM for (2R)-1-(2,5-difluorophenyl)-4-oxo-4-[2-(trifluoromethyl)-1,4,6,7-tetrahydro-5H-imidazo[4,5-c]pyridin-5-yl]butan-2-amine [Chen 2007]; 0.00015 mM for (2R)-1-(2,5-difluorophenyl)-4-[1-methyl-2-(trifluoromethyl)-1,4,6,7-tetrahydro-5H-imidazo[4,5-c]pyridin-5-yl]-4-oxobutan-2-amine [Chen 2007]
IC50 in Rattus norvegicus: 0.00018 mM for (2R)-1-(2,5-difluorophenyl)-4-[1-ethyl-2-(trifluoromethyl)-1,4,6,7-tetrahydro-5H-imidazo[4,5-c]pyridin-5-yl]-4-oxobutan-2-amine [Chen 2007]; 0.00019 mM for (2R)-1-(2,5-difluorophenyl)-4-[(4S)-1,4-dimethyl-2-(trifluoromethyl)-1,4,6,7-tetrahydro-5H-imidazo[4,5-c]pyridin-5-yl]-4-oxobutan-2-amine [Chen 2007]; 0.00022 mM for (2R)-1-(2,5-difluorophenyl)-4-[1-(2-methylpropyl)-2-(trifluoromethyl)-1,4,6,7-tetrahydro-5H-imidazo[4,5-c]pyridin-5-yl]-4-oxobutan-2-amine [Chen 2007]; 0.00023 mM for (2R)-1-(2,5-difluorophenyl)-4-[3-ethyl-2-(trifluoromethyl)-3,4,6,7-tetrahydro-5H-imidazo[4,5-c]pyridin-5-yl]-4-oxobutan-2-amine [Chen 2007]; 0.00025 mM for (2R)-1-(2,5-difluorophenyl)-4-[1-(4-fluorobenzyl)-2-(trifluoromethyl)-1,4,6,7-tetrahydro-5H-imidazo[4,5-c]pyridin-5-yl]-4-oxobutan-2-amine [Chen 2007]; 0.00025 mM for (2R)-1-(2,5-difluorophenyl)-4-[3-(4-fluorobenzyl)-2-(trifluoromethyl)-3,4,6,7-tetrahydro-5H-imidazo[4,5-c]pyridin-5-yl]-4-oxobutan-2-amine [Chen 2007]; 0.00025 mM for (2R)-4-[(4R)-2-cyclopropyl-1,4-dimethyl-1,4,6,7-tetrahydro-5H-imidazo[4,5-c]pyridin-5-yl]-4-oxo-1-(2,4,5-trifluorophenyl)butan-2-amine [Chen 2007]; 0.00026 mM for (2R)-1-(2,5-difluorophenyl)-4-[3-(2-methylpropyl)-2-(trifluoromethyl)-3,4,6,7-tetrahydro-5H-imidazo[4,5-c]pyridin-5-yl]-4-oxobutan-2-amine [Chen 2007]; 0.00028 mM for (2R)-1-(2,5-difluorophenyl)-4-[2-(4-fluorophenyl)-1-methyl-1,4,6,7-tetrahydro-5H-imidazo[4,5-c]pyridin-5-yl]-4-oxobutan-2-amine [Chen 2007]; 0.00034 mM for (2R)-4-[(4S)-4-cyclopropyl-1-methyl-2-(trifluoromethyl)-1,4,6,7-tetrahydro-5H-imidazo[4,5-c]pyridin-5-yl]-4-oxo-1-(2,4,5-trifluorophenyl)butan-2-amine [Chen 2007]; 0.00037 mM for (2R)-4-[(4R)-2-tert-butyl-1,4-dimethyl-1,4,6,7-tetrahydro-5H-imidazo[4,5-c]pyridin-5-yl]-4-oxo-1-(2,4,5-trifluorophenyl)butan-2-amine [Chen 2007]; 0.00038 mM for (2R)-4-[(4S)-1-methyl-4-(trifluoromethyl)-1,4,6,7-tetrahydro-5H-imidazo[4,5-c]pyridin-5-yl]-4-oxo-1-(2,4,5-trifluorophenyl)butan-2-amine [Chen 2007]; 0.00049 mM for (2R)-4-[(4S)-2-cyclopropyl-1,4-dimethyl-1,4,6,7-tetrahydro-5H-imidazo[4,5-c]pyridin-5-yl]-4-oxo-1-(2,4,5-trifluorophenyl)butan-2-amine [Chen 2007]; 0.00057 mM for (2R)-4-oxo-1-(2,4,5-trifluorophenyl)-4-[1,4,4-trimethyl-2-(trifluoromethyl)-1,4,6,7-tetrahydro-5H-imidazo[4,5-c]pyridin-5-yl]butan-2-amine [Chen 2007]; 0.00057 mM for (2R)-4-[(4S)-4-benzyl-1-methyl-2-(trifluoromethyl)-1,4,6,7-tetrahydro-5H-imidazo[4,5-c]pyridin-5-yl]-4-oxo-1-(2,4,5-trifluorophenyl)butan-2-amine [Chen 2007]; 0.00061 mM for (2R)-4-[(4S)-4-ethyl-1-methyl-2-(trifluoromethyl)-1,4,6,7-tetrahydro-5H-imidazo[4,5-c]pyridin-5-yl]-4-oxo-1-(2,4,5-trifluorophenyl)butan-2-amine [Chen 2007]

References:
[Cohen 2004] Cohen, M.; Fruitier-Arnaudin, I.; Piot, J.M. Hemorphins: substrates and/or inhibitors of dipeptidyl peptidase IV. Hemorphins N-terminus sequence influence on the interaction between hemorphins and DPPIV (2004), Biochimie, 86, 31-37.
[Longenecker 2006] Longenecker, K.L.; Stewart, K.D.; Madar, D.J.; Jakob, C.G.; Fry, E.H.; Wilk, S.; Lin, C.W.; Ballaron, S.J.; Stashko, M.A.; Lubben, T.H.; Yong, H.; Pireh, D.; Pei, Z.; Basha, F.; Wiedeman, P.E.; von Geldern, T.W.; Trevillyan, J.M.; Stoll, V.S. Crystal structures of DPP-IV (CD26) from rat kidney exhibit flexible accommodation of peptidase-selective inhibitors (2006), Biochemistry, 45, 7474-7482.
[Abe 2005] Abe, M.; Akiyama, T.; Umezawa, Y.; Yamamoto, K.; Nagai, M.; Yamazaki, H.; Ichikawa, Y.; Muraoka, Y. Synthesis and biological activity of sulphostin analogues, novel dipeptidyl peptidase IV inhibitors (2005), Bioorg. Med. Chem., 13, 785-797.
[Kim 2005] Kim, K.R.; Rhee, S.D.; Kim, H.Y.; Jung, W.H.; Yang, S.D.; Kim, S.S.; Ahn, J.H.; Cheon, H.G. KR-62436, 6-{2-[2-(5-cyano-4,5-dihydropyrazol-1-yl)-2-oxoethylamino]ethylamino}nicotinonitrile, is a novel dipeptidyl peptidase-IV (DPP-IV) inhibitor with anti-hyperglycemic activity (2005), Eur. J. Pharmacol., 518, 63-70.
[Sakashita 2007] Sakashita, H.; Akahoshi, F.; Yoshida, T.; Kitajima, H.; Hayashi, Y.; Ishii, S.; Takashina, Y.; Tsutsumiuchi, R.; Ono, S. Lead optimization of [(S)-gamma-(arylamino)prolyl]thiazolidine focused on gamma-substituent: Indoline compounds as potent DPP-IV inhibitors (2007), Bioorg. Med. Chem., 15, 641-655.
[Kurukulasuriya 2006] Kurukulasuriya, R.; Rohde, J.J.; Szczepankiewicz, B.G.; Basha, F.; Lai, C.; Jae, H.S.; Winn, M.; Stewart, K.D.; Longenecker, K.L.; Lubben, T.W.; Ballaron, S.J.; Sham, H.L.; von Geldern, T.W. Xanthine mimetics as potent dipeptidyl peptidase IV inhibitors (2006), Bioorg. Med. Chem. Lett., 16, 6226-6230.
[Yoshida 2007] Yoshida, T.; Sakashita, H.; Akahoshi, F.; Hayashi, Y. [(S)-gamma-(4-Aryl-1-piperazinyl)-l-prolyl]thiazolidines as a novel series of highly potent and long-lasting DPP-IV inhibitors (2007), Bioorg. Med. Chem. Lett., 17, 2618-2621.
[Kim 2007] Kim, D.; Kowalchick, J.E.; Edmondson, S.D.; Mastracchio, A.; Xu, J.; Eiermann, G.J.; Leiting, B.; Wu, J.K.; Pryor, K.D.; Patel, R.A.; He, H.; Lyons, K.A.; Thornberry, N.A.; Weber, A.E. Triazolopiperazine-amides as dipeptidyl peptidase IV inhibitors: close analogs of JANUVIA (sitagliptin phosphate) (2007), Bioorg. Med. Chem. Lett., 17, 3373-3377.
[Chen 2007] Chen, P.; Caldwell, C.G.; Mathvink, R.J.; Leiting, B.; Marsilio, F.; Patel, R.A.; Wu, J.K.; He, H.; Lyons, K.A.; Thornberry, N.A.; Weber, A.E. Imidazopiperidine amides as dipeptidyl peptidase IV inhibitors for the treatment of diabetes (2007), Bioorg. Med. Chem. Lett., 17, 5853-5857.
[Madar 2006] Madar, D.J.; Kopecka, H.; Pireh, D.; Yong, H.; Pei, Z.; Li, X.; Wiedeman, P.E.; Djuric, S.W.; Von Geldern, T.W.; Fickes, M.G.; Bhagavatula, L.; McDermott, T.; Wittenberger, S.; Richards, S.J.; Longenecker, K.L.; Stewart, K.D.; Lubben, T.H.; Ballaron, S.J.; Stashko, M.A.; Long, M.A.; Wells, H.; Zinker, B.A. Discovery of (2-(4-((2-(2S,5R)-2-cyano-5-ethynyl-1-pyrrolidinyl)-2-oxoethyl)amino)-4-methyl-1-piperidinyl)-4-pyridinecarboxylic acid (ABT-279): a very potent, selective, effective, and well-tolerated inhibitor of dipeptidyl peptidase-IV, useful for the treatment of diabetes (2006), J. Med. Chem., 49, 6416-6420.
[Gupta 2009b] Gupta, R.C.; Chhipa, L.; Mandhare, A.B.; Zambad, S.P.; Chauthaiwale, V.; Nadkarni, S.S.; Dutt, C. Novel N-substituted 4-hydrazino piperidine derivative as a dipeptidyl peptidase IV inhibitor (2009), Bioorg. Med. Chem. Lett., 19, 5021-5025.
[Yeh 2010] Yeh, T.K.; Tsai, T.Y.; Hsu, T.; Cheng, J.H.; Chen, X.; Song, J.S.; Shy, H.S.; Chiou, M.C.; Chien, C.H.; Tseng, Y.J.; Huang, C.Y.; Yeh, K.C.; Huang, Y.L.; Huang, C.H.; Huang, Y.W.; Wang, M.H.; Tang, H.K.; Chao, Y.S.; Chen, C.T.; Jiaang, W.T. (2S,4S)-1-[2-(1,1-dimethyl-3-oxo-3-pyrrolidin-1-yl-propylamino)acetyl]-4-fluoro-pyrrolidine-2-carbonitrile: a potent, selective, and orally bioavailable dipeptide-derived inhibitor of dipeptidyl peptidase IV (2010), Bioorg. Med. Chem. Lett., 20, 3596-3600.
[Krupina 2009] Krupina, N.A.; Kushnareva, E.Y.; Khlebnikova, N.N.; Zolotov, N.N.; Kryzhanovskii, G.N. Behavioral changes in rats induced by a dipeptidyl peptidase IV inhibitor methionyl-2(S)-cyanopyrrolidine: experimental model of anxiety-depression disorder (2009), Bull. Exp. Biol. Med., 147, 285-290.
[Luft 2010] Luft, V.C.; Schmidt, M.I.; Pankow, J.S.; Hoogeveen, R.C.; Couper, D.; Heiss, G.; Duncan, B.B.; Duncan, B.B. Dipeptidyl peptidase IV and incident diabetes: the Atherosclerosis Risk in Communities (ARIC) study (2010), Diabetes Care, 33, 1109-1111.
[Kiraly 2009] Kiraly, K.; Szalay, B.; Szalai, J.; Barna, I.; Gyires, K.; Verbeken, M.; Ronai, A.Z. Intrathecally injected Ile-Pro-Ile, an inhibitor of membrane ectoenzyme dipeptidyl peptidase IV, is antihyperalgesic in rats by switching the enzyme from hydrolase to synthase functional mode to generate endomorphin 2 (2009), Eur. J. Pharmacol., 620, 21-26.
[Alponti 2011] Alponti, R.F.; Frezzatti, R.; Barone, J.M.; Alegre, V.D.; Silveira, P.F. Dipeptidyl peptidase IV in the hypothalamus and hippocampus of monosodium glutamate obese and food-deprived rats (2011), Metab. Clin. Exp., 60, 234-242.
[Ikuma 2015] Ikuma, Y.; Hochigai, H.; Kimura, H.; Nunami, N.; Kobayashi, T.; Uchiyama, K.; Umezome, T.; Sakurai, Y.; Sawada, N.; Tadano, J.; Sugaru, E.; Ono, M.; Hirose, Y.; Nakahira, H. Discovery of 3H-imidazo[4,5-c]quinolin-4(5H)-ones as potent and selective dipeptidyl peptidase IV (DPP-4) inhibitors: Use of a carboxylate prodrug to improve bioavailability (2015), Bioorg. Med. Chem., 23, 779-790.
[Gomez 2013] Gomez, H.; Chappe, M.; Valiente, P.A.; Pons, T.; Chavez, M.d.e..L.; Charli, J.L.; Pascual, I. Effect of zinc and calcium ions on the rat kidney membrane-bound form of dipeptidyl peptidase IV (2013), J. Biosci., 38, 461-469.